MNXR111678: R08099

Reaction: (2E)-geranial = neral
Mass and charge balanced.
Compounds:
- (2E)-geranial (MNXM1368412; chebi:16980), C10H16O, charge 0, SMILES CC(C)=CCC/C(C)=C/C=O
- neral (MNXM1368414; chebi:29020), C10H16O, charge 0, SMILES CC(C)=CCC/C(C)=C\C=O

The same reaction in each source database:
- KEGG R08099: cis-Citral <=> Geranial
- MetaCyc RXN-9193: geranial <=> neral
- ModelSEED rxn07888 (R08099): Neral = Geranial
